Organism: Archaeoglobus profundus (strain DSM 5631 / JCM 9629 / NBRC 100127 / Av18)

Sub-pathway: FAD from FMN
Step 1 of 1: FAD synthase, gene ribL (Arcpr_1573), UniProt D2RES5, EC 2.7.7.2
  FMN + ATP + H(+) = FAD + diphosphate [RHEA:17237]
  Cofactors: a divalent metal cation
  Evidence for the pathway: by sequence model

Pathway: FAD biosynthesis (cofactor biosynthesis) in Archaeoglobus profundus (strain DSM 5631 / JCM 9629 / NBRC 100127 / Av18).
